Regulon: AlsR regulon
Organism: Bacillus licheniformis DSM 13
Source: RegPrecise 3
Regulator type: Transcription factor
Regulation mode: repressor (activator)
Size: 3 genes in 2 operons
Method: comparative genomics reconstruction; positions are relative to the first gene's start codon
Biological process: Acetoin production
Effector: Acetate
Regulator family: LysR
Regulator locus tag: BLi03849
Regulog: AlsR - Bacillales

Regulated operons:
- alsS-alsD. Site: TCAGTCGTTTTACATATTA at -131 (score 5.5). Genes: alsS (BLi03848): Acetolactate synthase, catabolic (EC 2.2.1.6); alsD (BLi03847): Alpha-acetolactate decarboxylase (EC 4.1.1.5).
- alsR. Site: TAATATGTAAAACGACTGA at -48 (score 5.5). Genes: alsR (BLi03849): Transcriptional regulator of alpha-acetolactate operon alsR.
